MNXR206201: reaction in the MetaNetX namespace

Reaction: 1-Palmitoylglycerophosphoinositol + R total 2 position = 1-phosphatidyl-1D-myo-inositol(1-) + H2O
Not balanced or not checked.

The same reaction in each source database:
- VMH PAILPALM_HSPLA2: Water + 1-phosphatidyl-1D-myo-inositol(1-) => h + R total 2 position + 1-Palmitoylglycerophosphoinositol
